Automatic matches of the figure's words to Homo sapiens gene names (unchecked): TFAM, GPX4, NLRP3, CDH1, CDH5, NQO1, BDNF, MAFK, SIRT3, NOX4, SOD1

Caption: Cell-type-dependent NRF2 engagement. Neurons, oligodendrocytes, astrocytes, microglia, and vascular cells possess distinct NRF2 regulatory baselines that reflect their intrinsic oxidative stress susceptibility. Consequently, the optimal route of NRF2 induction varies across cell types and, by extension, across neurological diseases dominated by those cells. Although direct cell-specific data for non-pharmacological interventions are not yet available, the signaling pathways they recruit provide a rationale for therapeutic matching. Modalities such as physical exercise and DR activation, which primarily engage neuronal and oligodendroglial NRF2 signaling, may be preferable for disorders characterized by parenchymal injury. In contrast, interventions that robustly influence vascular NRF2 networks, e.g., electroacupuncture or electroconvulsive stimulation, may prove more advantageous in pathologies driven by cerebrovascular dysfunction. (Created with BioRender.com)
Paper: Non-Electrophilic Activation of NRF2 in Neurological Disorders: Therapeutic Promise of Non-Pharmacological Strategies. Chunyan Li, et al. Antioxidants (Basel). 2025 Sep;14(9). PMC12466531, F4
Pathway figure: Cell-type-dependent NRF2 engagement
